# L-erythrulose-1-phosphate isomerase
KEGG reaction R11332

Equation
Erythrulose 1-phosphate <=> D-Erythrulose 4-phosphate

Compounds
* Erythrulose 1-phosphate (C03394, C4H9O7P)
* D-Erythrulose 4-phosphate (C03604, C4H9O7P)

Substrate-product pairs
* Erythrulose 1-phosphate / D-Erythrulose 4-phosphate (RC03417)

Enzymes
* L-erythrulose-1-phosphate isomerase (EC 5.3.1.33)

Orthologs
* L-erythrulose 1-phosphate isomerase (eryH, lerI, K21910)

Cross-references
* RHEA: 49591
